Schematic diagram of the metabolic pathway related to PM induced rat liver injury
Investigation of Liver Injury of Polygonum multiflorum Thunb. in Rats by Metabolomics and Traditional Approaches. Yun-Xia Li, et al. Front Pharmacol. 2017;8:791. PMC5672018, F5

Schematic diagram of the metabolic pathway related to PM induced rat liver injury. The boxes bordered in red and purple represent metabolites that are significantly higher and lower in the PM groups than in BC group, respectively. The light green and light blue boxes indicate metabolites significantly higher and lower in the model group than in the control group, respectively. The related metabolic pathways are cycled in a black box; ALT, glutamate pyruvate transaminase; AST, aspartate aminotransferase.
